Reaction: Epo-EpoR_i complex <-> EpoR + dEpo_e (SABIO-RK)

Mus musculus: enzyme, Epo (P07321), Epor (P14753), Epo (P07321), Epor (P14753). Source: Covering a broad dynamic range: information processing at the erythropoietin receptor (PMID 20488988).
  Epo-EpoR_i complex => dEpo_e + EpoR; tissue BaF3 cell; rate const. 0.0002735 ± 2e-07 s^-1